Promensil
Homo sapiens, Comparative Toxicogenomics Database, MeSH C487928

Promensil results in increased expression of protein:
- TFF1 (PMID 11580929)

Interactions in context:
- Promensil inhibits the reaction [Dihydrotestosterone results in increased expression of KLK3 protein] (PMID 11580929)
